Pseudouridine
Gallus gallus, Comparative Toxicogenomics Database, MeSH D011560

Effects on cell and tissue processes:
- [Thiram affects ribonucleoside metabolic process] which results in decreased abundance of Pseudouridine, in Heart (PMID 36288636)
